Regulon: LiuR regulon
Organism: Shewanella woodyi ATCC 51908
Source: RegPrecise 3
Regulator type: Transcription factor
Regulation mode: repressor
Size: 27 genes in 8 operons
Method: comparative genomics reconstruction; positions are relative to the first gene's start codon
Biological process: Branched-chain amino acid degradation
Regulator family: MerR
Regulator locus tag: Swoo_3222
Regulog: LiuR - Shewanellaceae

Regulated operons:
Operon gltB-gltD
  Site: GTTTACGTTAACGTAATG at -179 (score 6.2)
  gltB (Swoo_1221): glutamate synthase, large subunit
  gltD (Swoo_1220): glutamate synthase, small subunit
Operon ldh
  Site: ATTGACGTTAACGTAAAG at -174 (score 5.8)
  ldh (Swoo_2710): leucine dehydrogenase
Operon aceB
  Site: GTTTACGTAAAGGTAATA at -553 (score 5.4)
  aceB (Swoo_1528): malate synthase A
Operon thrA-thrB-thrC
  Site: TTTGCCGTAAACGTAAGG at -377 (score 4.8)
  thrA (Swoo_1270): aspartate kinase
  thrB (Swoo_1271): homoserine kinase
  thrC (Swoo_1272): threonine synthase
Operon liuR-liuA-liuB-liuC-liuD-liuE-liuF-liuG
  Site: CTTTACCTTTACGTAAAC at -61 (score 6)
  liuR (Swoo_3222): branched chain amino acid metabolism regulator, MerR family
  liuA (Swoo_3223): isovaleryl-CoA dehydrogenase
  liuB (Swoo_3224): 3-methylcrotonyl CoA carboxylase, beta subunit
  liuC (Swoo_3225): methylglutaconyl-CoA hydratase
  liuD (Swoo_3226): methylcrotonyl-CoA carboxylase, biotin-containing subunit
  liuE (Swoo_3227): hydroxymethylglutaryl-CoA lyase
  liuF (Swoo_3228): acetyl-CoA:acetoacetate-CoA transferase, beta subunit
  liuG (Swoo_3229): acetyl-CoA:acetoacetate-CoA transferase, alpha subunit
Operon ivdA-ivdB-ivdC-ivdD-ivdE-ivdF-ivdG
  Site: CTTTACGTTCGCGTAAAC at -110 (score 5.9)
  ivdA (Swoo_3202): 3-ketoacyl-CoA thiolase
  ivdB (Swoo_3201): methylmalonate-semialdehyde dehydrogenase
  ivdC (Swoo_3200): branched-chain acyl-CoA dehydrogenase
  ivdD (Swoo_3199): enoyl-CoA hydratase
  ivdE (Swoo_3198): 3-hydroxyisobutyryl-CoA hydrolase
  ivdF (Swoo_3197): 3-hydroxyisobutyrate dehydrogenase
  ivdG (Swoo_3196): 3-hydroxyacyl-CoA dehydrogenase
Operon etfB-etfA
  Site: GTTGACGTTAACGTTAAC at -99 (score 5.7)
  etfB (Swoo_3236): electron transfer flavoprotein, beta subunit
  etfA (Swoo_3235): electron transfer flavoprotein, alpha subunit
Operon bkdA1-bkdA2-bkdB
  Site: GTTTACGTTAACGTAATG at -101 (score 6.2)
  bkdA1 (Swoo_2278): 3-methyl-2-oxobutanoate dehydrogenase complex, E1 component, alpha subunit
  bkdA2 (Swoo_2279): 3-methyl-2-oxobutanoate dehydrogenase complex, E1 component, beta subuni
  bkdB (Swoo_2280): 3-methyl-2-oxobutanoate dehydrogenase complex, E2 component
